Regulon: T-box(Ala) regulon
Species: Lactobacillus delbrueckii subsp. bulgaricus ATCC BAA-365
Database: RegPrecise 3
Biological process: Amino acid metabolism
Effector: Ala-tRNA
Regulator family: RF00230
Regulog: T-box(Ala) - Lactobacillaceae
Regulator type: RNA regulatory element
Size: 1 genes in 1 operons
Method: comparative genomics reconstruction; positions are relative to the first gene's start codon

Regulated operons:
Operon alaS
  Element: AGAGACGCTTAAGAT... at -213 (score 49.4)
  alaS (LBUL_1486): Alanyl-tRNA synthetase (EC 6.1.1.7)
